Candidate Homo sapiens genes, from OCR of the figure and alias matching: ITGA2B, MPO, LAMC3, ITGB3, GP5, FREM1, COL6A6, TEK, MAGI1, RELN, COL6A5, PRL, FGF10, CTSG, AGT, AVP, F2RL3, NMU, PLAT, ELANE, EGF, GRB2, PLOD2, IRS1, PF4, VWF, PTEN

Caption: Identification of key PD-L1 related genes. (A) Protein–protein interactions (PPI) displayed the top 20 important proteins of differentially expressed genes using MCC algorithm. The color darkness indicates the importance of the protein in the network. (B) A key sub-network consisting of 21 nodes was constructed by the plug-in MCODE in Cytoscape. (C) The Venn diagram showed eight PD-L1 related genes by overlapping the WGCNA module gene set (117 genes), the MCC algorithm gene set (20 genes) and the MCODE sub-network gene set (21 genes). (D) Correlation analysis of PD-L1 and enriched genes in PI3K-AKT signaling pathway and ECM-receptor interaction. Blue represents positive correlation and red represents negative correlation. (E) Overall recapitulation of DEGs enriched in the ECM/PI3K-AKT signaling pathway.
Paper: PD-L1 regulates cell proliferation and apoptosis in acute myeloid leukemia by activating PI3K-AKT signaling pathway. Fang Wang, et al. Sci Rep. 2022;12:11444. PMC9259561, F4
Pathway figure: PD-L1 regulates cell proliferation and apoptosis in acute myeloid leukemia by activating PI3K-AKT signaling pathway
